CTP biosynthesis via de novo pathway in Pseudomonas putida (strain W619)

Class: Pyrimidine metabolism

Sub-pathway: CTP from UDP
Step 2 of 2: CTP synthase, gene pyrG (PputW619_4064), UniProt B1JBP2, EC 6.3.4.2
  UTP + L-glutamine + ATP + H2O = CTP + L-glutamate + ADP + phosphate + 2 H(+) [RHEA:26426]
  L-glutamine + H2O = L-glutamate + NH4(+) [RHEA:15889]
  UTP + NH4(+) + ATP = CTP + ADP + phosphate + 2 H(+) [RHEA:16597]
  Regulation: Allosterically activated by GTP, when glutamine is the substrate; GTP has no effect on the reaction when ammonia is the substrate. The allosteric effector GTP functions by stabilizing the protein conformation that binds the tetrahedral intermediate(s) formed during glutamine hydrolysis. Inhibited by the product CTP, via allosteric rather than competitive inhibition.
  Evidence for the pathway: by sequence model
